Causal activity model. Organism: Mus musculus.

1. activity of Rho [mutant phenotype: PMID 32960171]
   is causally upstream of or within rod bipolar cell differentiation [mutant phenotype: PMID 32960171]
2. activity of Rho [mutant phenotype: PMID 32960171]
   is causally upstream of or within gene expression [mutant phenotype: PMID 32960171]
3. activity of Rho [mutant phenotype: PMID 32960171]
   is causally upstream of or within response to light intensity [mutant phenotype: PMID 32960171]
4. activity of Rho [mutant phenotype: PMID 32960171]
   is causally upstream of or within negative regulation of opsin-mediated signaling pathway [mutant phenotype: PMID 32960171]

Gene products: Rho

Model: Rho mouse PMID:32960171